Fth1: innate immunity interactions
Curated in InnateDB. Organism: Mus musculus.

- Fth1 interacts with Csf3r (physical association). two hybrid, PMID 15123426; anti bait coimmunoprecipitation, hematopoietic stem cell, bone marrow, PMID 15123426